RHBDL3
Organism: Homo sapiens
Identifier: P58872
Protein name: Rhomboid-related protein 3

Regulation collected from pathway and interaction resources:
- FOXP3 (Forkhead box protein P3) regulates transcription of RHBDL3 [HTRIdb; PMID 20554955]

Intercellular roles and location: transmembrane